Air Pollutants (part 33 of 49)
Mus musculus, Comparative Toxicogenomics Database, MeSH D000393

- [Air Pollutants results in increased abundance of Ozone] which results in increased expression of PLS1 mRNA (PMID 34911549)
- [Air Pollutants results in increased abundance of Particulate Matter] which results in increased expression of PLS1 mRNA (PMID 29883952)
- [Air Pollutants results in increased abundance of [Ozone co-treated with Soot]] which results in decreased expression of PLSCR4 mRNA (PMID 34911549)
- [Air Pollutants results in increased abundance of Ozone] which results in decreased expression of PLSCR4 mRNA (PMID 34911549)
- [Air Pollutants results in increased abundance of [Ozone co-treated with Soot]] which results in decreased expression of PLTP mRNA (PMID 34911549)
- [Air Pollutants results in increased abundance of [Ozone co-treated with Soot]] which results in decreased expression of PLVAP mRNA (PMID 34911549)
- [Air Pollutants results in increased abundance of Ozone] which results in decreased expression of PLVAP mRNA (PMID 34911549)
- [Air Pollutants results in increased abundance of [Ozone co-treated with Soot]] which results in decreased expression of PLXDC1 mRNA (PMID 34911549)
- [Air Pollutants results in increased abundance of [Ozone co-treated with Soot]] which results in decreased expression of PLXDC2 mRNA (PMID 34911549)
- [Air Pollutants results in increased abundance of Particulate Matter] which results in increased expression of PLXDC2 mRNA (PMID 29883952)
- [Air Pollutants results in increased abundance of Particulate Matter] which results in decreased expression of PLXNB1 mRNA (PMID 34356074)
- [Air Pollutants results in increased abundance of [Ozone co-treated with Soot]] which results in increased expression of PLXNB2 mRNA (PMID 34911549)
- [Air Pollutants results in increased abundance of Particulate Matter] which results in increased expression of PLXNB2 mRNA (PMID 32579111)
- [Air Pollutants results in increased abundance of Particulate Matter] which results in increased expression of PLXND1 mRNA (PMID 32579111)
- [Air Pollutants results in increased abundance of Ozone] which results in decreased expression of PMAIP1 mRNA (PMID 27106289)
- [Air Pollutants results in increased abundance of Particulate Matter] which results in increased expression of PMCH mRNA (PMID 32780721)
- [Air Pollutants results in increased abundance of [Ozone co-treated with Soot]] which results in increased expression of PMEPA1 mRNA (PMID 34911549)
- [Air Pollutants results in increased abundance of [Ozone co-treated with Soot]] which results in increased expression of PMF1 mRNA (PMID 34911549)
- [Air Pollutants results in increased abundance of Ozone] which results in increased expression of PMF1 mRNA (PMID 34911549)
- [Air Pollutants results in increased abundance of Particulate Matter] which results in increased expression of PML mRNA (PMID 32579111)
- [Air Pollutants results in increased abundance of [Ozone co-treated with Soot]] which results in decreased expression of PMP22 mRNA (PMID 34911549)
- [Air Pollutants results in increased abundance of [Ozone co-treated with Soot]] which results in increased expression of PMS2 mRNA (PMID 34911549)
- [Air Pollutants results in increased abundance of Ozone] which results in increased expression of PMS2 mRNA (PMID 34911549)
- [Air Pollutants results in increased abundance of [Ozone co-treated with Soot]] which results in increased expression of PMVK mRNA (PMID 34911549)
- [Air Pollutants results in increased abundance of Ozone] which results in increased expression of PMVK mRNA (PMID 34911549)
- [Air Pollutants results in increased abundance of Particulate Matter] which results in decreased expression of PMVK mRNA (PMID 32780721)
- [Air Pollutants results in increased abundance of [Ozone co-treated with Soot]] which results in increased expression of PNMT mRNA (PMID 34911549)
- [Air Pollutants results in increased abundance of Particulate Matter] which results in increased expression of PNN mRNA (PMID 32579111)
- [Air Pollutants results in increased abundance of [Ozone co-treated with Soot]] which results in increased expression of PNO1 mRNA (PMID 34911549)
- [Air Pollutants results in increased abundance of [Ozone co-treated with Soot]] which results in increased expression of PNP2 mRNA (PMID 34911549)
- [Air Pollutants results in increased abundance of Particulate Matter] which results in increased expression of PNP2 mRNA (PMID 32579111)
- [Air Pollutants results in increased abundance of [Ozone co-treated with Soot]] which results in decreased expression of PNPLA2 mRNA (PMID 34911549)
- [Air Pollutants results in increased abundance of Particulate Matter] which results in increased expression of PNPLA2 protein (PMID 36858098)
- [Air Pollutants results in increased abundance of Particulate Matter] which results in increased expression of PNPLA3 mRNA (PMID 32579111)
- [Air Pollutants results in increased abundance of Particulate Matter] which results in increased expression of PNPLA6 mRNA (PMID 32579111)
- [Air Pollutants results in increased abundance of Ozone] which results in decreased expression of PNRC1 mRNA (PMID 34911549)
- [Air Pollutants results in increased abundance of Particulate Matter] which results in decreased expression of PNRC1 mRNA (PMID 32780721)
- [Air Pollutants results in increased abundance of [Ozone co-treated with Soot]] which results in increased expression of POC1A mRNA (PMID 34911549)
- [Air Pollutants results in increased abundance of [Ozone co-treated with Soot]] which results in increased expression of POC5 mRNA (PMID 34911549)
- [Air Pollutants results in increased abundance of Particulate Matter] which results in increased expression of PODN mRNA (PMID 32579111)
- [Air Pollutants results in increased abundance of [Ozone co-treated with Soot]] which results in decreased expression of PODXL mRNA (PMID 34911549)
- [Air Pollutants results in increased abundance of Particulate Matter] which results in increased expression of PODXL mRNA (PMID 29883952)
- [Air Pollutants results in increased abundance of Ozone] which results in decreased expression of PODXL2 mRNA (PMID 34911549)
- [Air Pollutants results in increased abundance of [Ozone co-treated with Soot]] which results in decreased expression of POGK mRNA (PMID 34911549)
- [Air Pollutants results in increased abundance of [Ozone co-treated with Soot]] which results in increased expression of POLD1 mRNA (PMID 34911549)
- [Air Pollutants results in increased abundance of [Ozone co-treated with Soot]] which results in increased expression of POLE mRNA (PMID 34911549)
- [Air Pollutants results in increased abundance of Ozone] which results in increased expression of POLE mRNA (PMID 27106289, 34911549)
- [Air Pollutants results in increased abundance of Particulate Matter] which results in decreased expression of POLE mRNA (PMID 36008994)
- [Air Pollutants results in increased abundance of [Ozone co-treated with Soot]] which results in increased expression of POLE3 mRNA (PMID 34911549)
- [Air Pollutants results in increased abundance of [Ozone co-treated with Soot]] which results in increased expression of POLH mRNA (PMID 34911549)
- [Air Pollutants results in increased abundance of Ozone] which results in increased expression of POLH mRNA (PMID 34911549)
- [Air Pollutants results in increased abundance of [Ozone co-treated with Soot]] which results in increased expression of POLQ mRNA (PMID 34911549)
- [Air Pollutants results in increased abundance of Ozone] which results in increased expression of POLQ mRNA (PMID 34911549)
- [Air Pollutants results in increased abundance of [Ozone co-treated with Soot]] which results in increased expression of POLR1E mRNA (PMID 34911549)
- [Air Pollutants results in increased abundance of Ozone] which results in increased expression of POLR1E mRNA (PMID 34911549)
- [Air Pollutants results in increased abundance of [Ozone co-treated with Soot]] which results in increased expression of POLR1G mRNA (PMID 34911549)
- [Air Pollutants results in increased abundance of Particulate Matter] which results in increased expression of POLR2A mRNA (PMID 32579111, 33241196)
- [Air Pollutants results in increased abundance of Soot] which results in increased expression of POLR2A mRNA (PMID 34911549)
- [Air Pollutants results in increased abundance of [Ozone co-treated with Soot]] which results in increased expression of POLR2L mRNA (PMID 34911549)
- [Air Pollutants results in increased abundance of Particulate Matter] which results in increased expression of POLR2M mRNA (PMID 32579111)
- [Air Pollutants results in increased abundance of Particulate Matter] which results in increased expression of POLR3A mRNA (PMID 32579111)
- [Air Pollutants results in increased abundance of Particulate Matter] which results in increased expression of POM121 mRNA (PMID 32579111)
- [Air Pollutants results in increased abundance of Particulate Matter] which results in increased expression of POMC mRNA (PMID 29883952)
- [Air Pollutants results in increased abundance of Particulate Matter] which results in increased expression of POMP mRNA (PMID 32579111)
- [Air Pollutants results in increased abundance of [Ozone co-treated with Soot]] which results in decreased expression of PON1 mRNA (PMID 34911549)
- [Air Pollutants results in increased abundance of Ozone] which results in decreased expression of PON1 mRNA (PMID 27106289, 34911549)
- [Air Pollutants results in increased abundance of [Ozone co-treated with Soot]] which results in decreased expression of POPDC2 mRNA (PMID 34911549)
- [Air Pollutants results in increased abundance of Ozone] which results in decreased expression of POPDC2 mRNA (PMID 34911549)
- [Air Pollutants results in increased abundance of Particulate Matter] which results in decreased expression of POPDC2 mRNA (PMID 34356074)
- [Air Pollutants results in increased abundance of [Ozone co-treated with Soot]] which results in increased expression of PORCN mRNA (PMID 34911549)
- [Air Pollutants results in increased abundance of [Ozone co-treated with Soot]] which results in decreased expression of POSTN mRNA (PMID 34911549)
- [Air Pollutants results in increased abundance of Ozone] which results in decreased expression of POSTN mRNA (PMID 27106289, 34911549)
- [Air Pollutants results in increased abundance of [Ozone co-treated with Soot]] which results in decreased expression of POU2AF1 mRNA (PMID 34911549)
- [Air Pollutants results in increased abundance of [Ozone co-treated with Soot]] which results in decreased expression of POU2F2 mRNA (PMID 34911549)
- [Air Pollutants results in increased abundance of Particulate Matter] which results in decreased expression of POU2F2 mRNA (PMID 29883952)
- [Air Pollutants results in increased abundance of Particulate Matter] which results in decreased expression of POU3F3 mRNA (PMID 34356074)
- [Air Pollutants results in increased abundance of Ozone] which results in decreased expression of POU5F2 mRNA (PMID 27106289)
- [Air Pollutants results in increased abundance of [Ozone co-treated with Soot]] which results in decreased expression of POU6F1 mRNA (PMID 34911549)
- [Air Pollutants results in increased abundance of [Ozone co-treated with Soot]] which results in increased expression of PPA1 mRNA (PMID 34911549)
- [Air Pollutants results in increased abundance of Ozone] which results in increased expression of PPA1 mRNA (PMID 34911549)
- [Air Pollutants results in increased abundance of Particulate Matter] which results in increased expression of PPA1 mRNA (PMID 32579111, 34356074)
- [Air Pollutants results in increased abundance of [Ozone co-treated with Soot]] which results in increased expression of PPA2 mRNA (PMID 34911549)
- [Air Pollutants results in increased abundance of [Ozone co-treated with Soot]] which results in decreased expression of PPARA mRNA (PMID 34911549)
- [Air Pollutants results in increased abundance of Particulate Matter] which results in decreased expression of PPARA mRNA (PMID 33241196, 34327871)
- [Air Pollutants results in increased abundance of Particulate Matter] which results in increased expression of PPARD mRNA (PMID 32579111)
- [Air Pollutants results in increased abundance of Particulate Matter] which results in decreased expression of PPARG mRNA (PMID 36858098)
- [Air Pollutants results in increased abundance of Particulate Matter] which results in decreased expression of PPARG protein (PMID 36858098)
- [Air Pollutants results in increased abundance of Particulate Matter] which results in decreased expression of PPARGC1A mRNA (PMID 33241196)
- [Air Pollutants results in increased abundance of [Ozone co-treated with Soot]] which results in decreased expression of PPBP mRNA (PMID 34911549)
- [Air Pollutants results in increased abundance of Ozone] which results in decreased expression of PPBP mRNA (PMID 34911549)
- [Air Pollutants results in increased abundance of Soot] which results in increased expression of PPBP mRNA (PMID 34911549)
- [Air Pollutants results in increased abundance of [Ozone co-treated with Soot]] which results in decreased expression of PPFIA4 mRNA (PMID 34911549)
- [Air Pollutants results in increased abundance of Ozone] which results in decreased expression of PPFIA4 mRNA (PMID 34911549)
- [Air Pollutants results in increased abundance of [Ozone co-treated with Soot]] which results in increased expression of PPIA mRNA (PMID 34911549)
- [Air Pollutants results in increased abundance of [Ozone co-treated with Soot]] which results in increased expression of PPIC mRNA (PMID 34911549)
- [Air Pollutants results in increased abundance of Ozone] which results in increased expression of PPIC mRNA (PMID 34911549)
- [Air Pollutants results in increased abundance of [Ozone co-treated with Soot]] which results in increased expression of PPIH mRNA (PMID 34911549)
- [Air Pollutants results in increased abundance of Ozone] which results in increased expression of PPL mRNA (PMID 34911549)
- [Air Pollutants results in increased abundance of [Ozone co-treated with Soot]] which results in decreased expression of PPM1A mRNA (PMID 34911549)
- [Air Pollutants results in increased abundance of [Ozone co-treated with Soot]] which results in decreased expression of PPM1F mRNA (PMID 34911549)
- [Air Pollutants results in increased abundance of [Ozone co-treated with Soot]] which results in increased expression of PPP1CCB mRNA (PMID 34911549)
- [Air Pollutants results in increased abundance of Ozone] which results in increased expression of PPP1CCB mRNA (PMID 34911549)
- [Air Pollutants results in increased abundance of Soot] which results in increased expression of PPP1CCB mRNA (PMID 34911549)
- [Air Pollutants results in increased abundance of Particulate Matter] which results in increased expression of PPP1R10 mRNA (PMID 32579111)
- [Air Pollutants results in increased abundance of Particulate Matter] which results in increased expression of PPP1R12B mRNA (PMID 32579111)
- [Air Pollutants results in increased abundance of [Ozone co-treated with Soot]] which results in decreased expression of PPP1R12C mRNA (PMID 34911549)
- [Air Pollutants results in increased abundance of [Ozone co-treated with Soot]] which results in decreased expression of PPP1R13B mRNA (PMID 34911549)
- [Air Pollutants results in increased abundance of Ozone] which results in decreased expression of PPP1R13B mRNA (PMID 34911549)
- [Air Pollutants results in increased abundance of Ozone] which results in increased expression of PPP1R13L mRNA (PMID 34911549)
- [Air Pollutants results in increased abundance of Particulate Matter] which results in increased expression of PPP1R13L mRNA (PMID 32579111)
- [Air Pollutants results in increased abundance of [Ozone co-treated with Soot]] which results in decreased expression of PPP1R14A mRNA (PMID 34911549)
- [Air Pollutants results in increased abundance of Ozone] which results in decreased expression of PPP1R14A mRNA (PMID 34911549)
- [Air Pollutants results in increased abundance of [Ozone co-treated with Soot]] which results in increased expression of PPP1R14B mRNA (PMID 34911549)
- [Air Pollutants results in increased abundance of Particulate Matter] which results in increased expression of PPP1R14B mRNA (PMID 34356074)
- [Air Pollutants results in increased abundance of [Ozone co-treated with Soot]] which results in decreased expression of PPP1R14C mRNA (PMID 34911549)
- [Air Pollutants results in increased abundance of [Ozone co-treated with Soot]] which results in increased expression of PPP1R14D mRNA (PMID 34911549)
- [Air Pollutants results in increased abundance of Ozone] which results in increased expression of PPP1R14D mRNA (PMID 34911549)
- [Air Pollutants results in increased abundance of [Ozone co-treated with Soot]] which results in decreased expression of PPP1R15A mRNA (PMID 34911549)
- [Air Pollutants results in increased abundance of Ozone] which results in decreased expression of PPP1R15A mRNA (PMID 34911549)
- [Air Pollutants results in increased abundance of Particulate Matter] which results in increased expression of PPP1R15A mRNA (PMID 36008994)
- [Air Pollutants results in increased abundance of [Ozone co-treated with Soot]] which results in decreased expression of PPP1R16B mRNA (PMID 34911549)
- [Air Pollutants results in increased abundance of Ozone] which results in decreased expression of PPP1R16B mRNA (PMID 34911549)
- [Air Pollutants results in increased abundance of Particulate Matter] which affects the expression of PPP1R17 mRNA (PMID 32636363)
- [Air Pollutants results in increased abundance of Particulate Matter] which results in increased expression of PPP1R2 mRNA (PMID 32579111)
- [Air Pollutants results in increased abundance of Particulate Matter] which results in increased expression of PPP1R26 mRNA (PMID 32579111)
- [Air Pollutants results in increased abundance of Particulate Matter] which results in increased expression of PPP1R2-PS3 mRNA (PMID 32579111)
- [Air Pollutants results in increased abundance of [Ozone co-treated with Soot]] which results in increased expression of PPP1R36 mRNA (PMID 34911549)
- [Air Pollutants results in increased abundance of Particulate Matter] which results in decreased expression of PPP1R3B mRNA (PMID 32780721)
- [Air Pollutants results in increased abundance of Particulate Matter] which results in increased expression of PPP1R3C mRNA (PMID 32579111)
- [Air Pollutants results in increased abundance of Particulate Matter] which results in decreased expression of PPP1R3G mRNA (PMID 32780721)
- [Air Pollutants results in increased abundance of [Ozone co-treated with Soot]] which results in increased expression of PPP1R42 mRNA (PMID 34911549)
- [Air Pollutants results in increased abundance of Particulate Matter] which results in increased expression of PPP1R9B mRNA (PMID 32579111)
- [Air Pollutants results in increased abundance of Ozone] which results in decreased expression of PPP2R2C mRNA (PMID 34911549)
- [Air Pollutants results in increased abundance of Particulate Matter] which results in increased expression of PPP3CC mRNA (PMID 29883952, 34416640)
- [Air Pollutants results in increased abundance of Particulate Matter] which results in increased expression of PPP6R1 mRNA (PMID 32579111)
- [Air Pollutants results in increased abundance of Ozone] which results in decreased expression of PPP6R3 mRNA (PMID 27106289)
- [Air Pollutants results in increased abundance of [Ozone co-treated with Soot]] which results in increased expression of PPRC1 mRNA (PMID 34911549)
- [Air Pollutants results in increased abundance of Particulate Matter] which results in increased expression of PPRC1 mRNA (PMID 32579111)
- [Air Pollutants results in increased abundance of [Ozone co-treated with Soot]] which results in decreased expression of PPT1 mRNA (PMID 34911549)
- [Air Pollutants results in increased abundance of Particulate Matter] which results in decreased expression of PPT2 mRNA (PMID 29883952)
- [Air Pollutants results in increased abundance of Soot] which results in increased expression of PRAM1 mRNA (PMID 34911549)
- [Air Pollutants results in increased abundance of [Ozone co-treated with Soot]] which results in increased expression of PRAMEL3E mRNA (PMID 34911549)
- [Air Pollutants results in increased abundance of Particulate Matter] which results in increased expression of PRAP1 mRNA (PMID 39002939)
- [Air Pollutants results in increased abundance of [Ozone co-treated with Soot]] which results in increased expression of PRC1 mRNA (PMID 34911549)
- [Air Pollutants results in increased abundance of Ozone] which results in increased expression of PRC1 mRNA (PMID 34911549)
- [Air Pollutants results in increased abundance of Particulate Matter] which results in decreased expression of PRC1 mRNA (PMID 36008994)
- [Air Pollutants results in increased abundance of [Ozone co-treated with Soot]] which results in decreased expression of PRDM1 mRNA (PMID 34911549)
- [Air Pollutants results in increased abundance of Ozone] which results in decreased expression of PRDM1 mRNA (PMID 34911549)
- [Air Pollutants results in increased abundance of [Ozone co-treated with Soot]] which results in decreased expression of PRDM11 mRNA (PMID 34911549)
- [Air Pollutants results in increased abundance of Particulate Matter] which results in increased expression of PRDM11 mRNA (PMID 32579111)
- [Air Pollutants results in increased abundance of Particulate Matter] which results in decreased expression of PRDM16 mRNA (PMID 33241196)
- [Air Pollutants results in increased abundance of [Ozone co-treated with Soot]] which results in decreased expression of PRDM2 mRNA (PMID 34911549)
- [Air Pollutants results in increased abundance of Particulate Matter] which results in increased expression of PRDM2 mRNA (PMID 32579111)
- [Air Pollutants results in increased abundance of [Ozone co-treated with Soot]] which results in decreased expression of PRDM6 mRNA (PMID 34911549)
- [Air Pollutants results in increased abundance of Ozone] which results in decreased expression of PRDM6 mRNA (PMID 34911549)
- [Air Pollutants results in increased abundance of Ozone] which results in decreased expression of PRDX1 protein (PMID 23019345)
- [Air Pollutants results in increased abundance of Particulate Matter] which results in increased expression of PRDX1 mRNA (PMID 29883952)
- [Air Pollutants results in increased abundance of Particulate Matter] which results in decreased expression of PRDX3 mRNA (PMID 20932730)
- [Air Pollutants results in increased abundance of Particulate Matter] which results in decreased expression of PRDX3 protein (PMID 29753072)
- [Air Pollutants results in increased abundance of [Ozone co-treated with Soot]] which results in increased expression of PRDX4 mRNA (PMID 34911549)
- [Air Pollutants results in increased abundance of Ozone] which results in increased expression of PRDX4 mRNA (PMID 34911549)
- Acetylcysteine inhibits the reaction [PRKAA2 protein affects the reaction [[Air Pollutants results in increased abundance of Particulate Matter] which results in decreased expression of PRDX5 protein]] (PMID 29753072)
- [Air Pollutants results in increased abundance of Particulate Matter] which results in decreased expression of PRDX5 protein (PMID 29753072)
- PRKAA2 protein affects the reaction [[Air Pollutants results in increased abundance of Particulate Matter] which results in decreased expression of PRDX5 protein] (PMID 29753072)
- [Air Pollutants results in increased abundance of [Ozone co-treated with Soot]] which results in increased expression of PRDX6 mRNA (PMID 34911549)
- [Air Pollutants results in increased abundance of Ozone] which results in increased expression of PRDX6 mRNA (PMID 34911549)
- [Air Pollutants results in increased abundance of [Ozone co-treated with Soot]] which results in decreased expression of PRELP mRNA (PMID 34911549)
- [Air Pollutants results in increased abundance of Ozone] which results in increased expression of PREP mRNA (PMID 34911549)
- [Air Pollutants results in increased abundance of [Ozone co-treated with Soot]] which results in decreased expression of PREX1 mRNA (PMID 34911549)
- [Air Pollutants results in increased abundance of Particulate Matter] which results in increased expression of PREX1 mRNA (PMID 32579111)
- [Air Pollutants results in increased abundance of [Ozone co-treated with Soot]] which results in decreased expression of PREX2 mRNA (PMID 34911549)
- [Air Pollutants results in increased abundance of Particulate Matter] which results in decreased expression of PRF1 mRNA (PMID 34416640)
- [Air Pollutants results in increased abundance of [Carbon Monoxide co-treated with Nitrogen Oxides co-treated with Sulfur Dioxide]] which results in increased expression of PRG2 mRNA (PMID 29621558)
- [Air Pollutants results in increased abundance of Ozone] which results in decreased expression of PRG2 mRNA (PMID 27106289)
- [Air Pollutants results in increased abundance of Particulate Matter] which results in increased expression of PRG2 mRNA (PMID 29621558)
- [Air Pollutants results in increased abundance of [Ozone co-treated with Soot]] which results in decreased expression of PRICKLE1 mRNA (PMID 34911549)
- [Air Pollutants results in increased abundance of Ozone] which results in decreased expression of PRICKLE1 mRNA (PMID 27106289, 34911549)
- [Air Pollutants results in increased abundance of [Ozone co-treated with Soot]] which results in decreased expression of PRICKLE2 mRNA (PMID 34911549)
- [Air Pollutants results in increased abundance of [Ozone co-treated with Soot]] which results in increased expression of PRIM1 mRNA (PMID 34911549)
- [Air Pollutants results in increased abundance of Ozone] which results in increased expression of PRIM1 mRNA (PMID 34911549)
- [Air Pollutants results in increased abundance of [Ozone co-treated with Soot]] which results in increased expression of PRIM2 mRNA (PMID 34911549)
- [Air Pollutants results in increased abundance of Ozone] which results in increased expression of PRIM2 mRNA (PMID 34911549)
- [Air Pollutants results in increased abundance of [Ozone co-treated with Soot]] which results in increased expression of PRKAA1 mRNA (PMID 34911549)
- [Air Pollutants results in increased abundance of Ozone] which results in increased expression of PRKAA1 mRNA (PMID 34911549)
- [Air Pollutants results in increased abundance of Particulate Matter] which results in increased expression of PRKAA1 mRNA (PMID 34037319)
- [Air Pollutants results in increased abundance of Soot] which results in increased expression of PRKAA1 mRNA (PMID 34911549)
- Oils, Volatile inhibits the reaction [[Air Pollutants results in increased abundance of Particulate Matter] which results in increased expression of PRKAA1 mRNA] (PMID 34037319)
- Acetylcysteine inhibits the reaction [PRKAA2 protein affects the reaction [[Air Pollutants results in increased abundance of Particulate Matter] which results in increased expression of TNF protein]] (PMID 29753072)
- Acetylcysteine inhibits the reaction [[PRKAA2 protein affects the susceptibility to [Air Pollutants results in increased abundance of Particulate Matter]] which results in increased phosphorylation of RELA protein] (PMID 29753072)
- [Air Pollutants results in increased abundance of Particulate Matter] promotes the reaction [PRKAA2 protein affects the expression of TGFB1 mRNA] (PMID 29753072)
- [Air Pollutants results in increased abundance of Particulate Matter] promotes the reaction [PRKAA2 protein affects the phosphorylation of RELA protein] (PMID 29753072)
- PRKAA2 protein affects the reaction [[Air Pollutants results in increased abundance of Particulate Matter] which results in increased expression of TGFB1 mRNA] (PMID 29753072)
- PRKAA2 protein affects the reaction [[Air Pollutants results in increased abundance of Particulate Matter] which results in increased expression of TNF mRNA] (PMID 29753072)
- PRKAA2 protein affects the reaction [[Air Pollutants results in increased abundance of Particulate Matter] which results in increased expression of TNF protein] (PMID 29753072)
- PRKAA2 protein affects the susceptibility to [Air Pollutants results in increased abundance of Particulate Matter] (PMID 29753072)
- [PRKAA2 protein affects the susceptibility to [Air Pollutants results in increased abundance of Particulate Matter]] which results in increased phosphorylation of RELA protein (PMID 29753072)
- [Air Pollutants results in increased abundance of Ozone] which results in decreased expression of PRKAB2 mRNA (PMID 34911549)
- [Air Pollutants results in increased abundance of Particulate Matter] which results in increased expression of PRKAR1B mRNA (PMID 32579111)
- [Air Pollutants results in increased abundance of [Ozone co-treated with Soot]] which results in decreased expression of PRKAR2B mRNA (PMID 34911549)
- [Air Pollutants results in increased abundance of Ozone] which results in decreased expression of PRKAR2B mRNA (PMID 34911549)
- [Air Pollutants results in increased abundance of [Ozone co-treated with Soot]] which results in decreased expression of PRKCB mRNA (PMID 34911549)
- [Air Pollutants results in increased abundance of [Ozone co-treated with Soot]] which results in decreased expression of PRKCE mRNA (PMID 34911549)
- [Air Pollutants results in increased abundance of Ozone] which results in decreased expression of PRKCE mRNA (PMID 34911549)
- [Air Pollutants results in increased abundance of Particulate Matter] which results in increased expression of PRKCG mRNA (PMID 32579111)
- [Air Pollutants results in increased abundance of [Ozone co-treated with Soot]] which results in decreased expression of PRKCH mRNA (PMID 34911549)
